Mouse Umod PMID:29145399
Organism: Mus musculus
Type: Gene Ontology causal activity model
Gene products: Umod

Activities:
1. activity of Umod [mutant phenotype: PMID 29145399]
   is causally upstream of or within kidney development [mutant phenotype: PMID 29145399]
2. activity of Umod [mutant phenotype: PMID 29145399]
   is causally upstream of or within gene expression [mutant phenotype: PMID 29145399] (NHE3 and URAT1)
3. activity of Umod [mutant phenotype: PMID 29145399]
   is causally upstream of or within regulation of protein transport [mutant phenotype: PMID 29145399] (NKCC2 and ROMK)
4. activity of Umod [mutant phenotype: PMID 29145399]
   is causally upstream of or within connective tissue replacement [mutant phenotype: PMID 29145399] (fibrotic kidneys)
5. activity of Umod [mutant phenotype: PMID 29145399]
   is causally upstream of or within multicellular organismal-level homeostasis [mutant phenotype: PMID 29145399]
6. activity of Umod [mutant phenotype: PMID 29145399]
   is causally upstream of or within regulation of urine volume [mutant phenotype: PMID 29145399]
7. activity of Umod [mutant phenotype: PMID 29145399]
   is causally upstream of or within apoptotic process [mutant phenotype: PMID 29145399] (a mutation within the domain of 8 cysteines of THP in kidneys’ thick ascending limb (TAL) caused unfolded protein response in younger (1-month old) mice and apoptosis in older (12-month old) mice)
8. activity of Umod [mutant phenotype: PMID 29145399]
   is causally upstream of or within response to unfolded protein [mutant phenotype: PMID 29145399] (a mutation within the domain of 8 cysteines of THP in kidneys’ thick ascending limb (TAL) caused unfolded protein response in younger (1-month old) mice and apoptosis in older (12-month old) mice)
9. activity of Umod [mutant phenotype: PMID 29145399]